Reaction: H2O + N-Acetyl-D-galactosaminyl-(N-acetylneuraminyl)-D-galactosyl-D-glucosylceramide <-> N-Acetylgalactosamine + GM3 (SABIO-RK)